Relations of Homo sapiens DOCK5 in Comparative Toxicogenomics Database, through Pathway Commons
Gene-to-gene relations here were derived automatically, often by joining two papers through a shared chemical. They need not mean that one gene acts on the other.

DOCK5 has its expression controlled by NOG [PMID 27188386]; PPARA [PMID 19710929].
DOCK5 has its state changed by AQP7 [PMID 11972053, 32406909]; AQP9 [PMID 11972053, 19341753, 32406909]; AS3MT [PMID 28537708, 32406909]; CTSL [PMID 23968587, 32406909]; GSTO1 [PMID 16930657, 32406909]; PNP [PMID 12928150, 19248796, 32406909]; SLCO1B1 [PMID 16479312, 32406909].
DOCK5 is affected by 1-chloro-2,4-dinitrobenzene; 17beta-estradiol [PMID 31614463]; 2,2',4,4'-Tetrabromodiphenyl ether [PMID 31675489]; 2,3,7,8-tetrachlorodibenzodioxine [PMID 22298810]; 2,4,6-tribromophenol [PMID 31675489]; 2,4-dibromophenyl 2,4,6-tribromophenyl ether [PMID 31675489]; 3,3',5,5'-tetrabromobisphenol A [PMID 31675489]; Arsenic [PMID 25304211]; CGP 52608 [PMID 28238834]; N(alpha)-methyl-L-tryptophan [PMID 31054353]; aflatoxin B1 [PMID 30157460]; all-trans-retinoic acid [PMID 21934132, 33167477]; amiodarone [PMID 19774075]; arsenite(3-) [PMID 23974009, 32406909]; atrazine [PMID 22378314]; benzo[a]pyrene [PMID 21871943, 22316170, 27901495, 30157460]; benzo[a]pyrene diol epoxide I [PMID 19150397, 20018196]; benzo[e]pyrene [PMID 30157460]; bis(2-ethylhexyl) phthalate [PMID 31163220]; bisphenol A [PMID 31675489]; butanal [PMID 26079696]; cadmium atom [PMID 35301059]; caffeine [PMID 35688186]; calcitriol [PMID 16002434]; cyclosporin A [PMID 25562108].
DOCK5 is affected by cylindrospermopsin [PMID 24921660]; decabromodiphenyl ether [PMID 31675489]; dicrotophos [PMID 28302478]; dorsomorphin [PMID 27188386]; doxorubicin [PMID 29803840]; entinostat [PMID 26272509, 27188386]; formaldehyde [PMID 23649840]; methapyrilene [PMID 30157460]; niclosamide [PMID 36318118]; ozone [PMID 35430440]; panobinostat [PMID 26272509, 27188386]; paracetamol [PMID 21420995, 29067470, 33387578]; phenylmercury acetate [PMID 26272509, 27188386]; pirinixic acid [PMID 19710929]; potassium chromate [PMID 22714537]; propanal [PMID 26079696]; quercetin [PMID 21632981]; silicon dioxide [PMID 25895662]; sodium arsenite [PMID 30528433]; sunitinib [PMID 31533062]; valproic acid [PMID 23179753, 24383497, 26272509, 27188386, 28001369].
DOCK5 is in a complex with G3BP1; RORA.